Pathway figure: Glutamine metabolism and potent targets for cancer therapy
Paper: Targeting Glutamine Induces Apoptosis: A Cancer Therapy Approach. Lian Chen, et al. Int J Mol Sci. 2015 Sep;16(9):22830-22855. PMC4613338, F1
Possible Homo sapiens genes, matched automatically to the figure's text: SLC7A5, MYC, MTOR, SLC7A11

Caption: Glutamine metabolism and potent targets for cancer therapy. After transporting into cytosol by LAT1 (l-type amino acid transporters 1), ASCT2 (system ASC amino acid transporters 2) and other transporters, glutamine is catalyzed by glutaminase and converts to glutamate and ammonia. It then provides macromolecular material for ammonia acid and lipid syntheses. Glutamine is also used to exchange EAAs, which could activate mTOR and promote cell growth. Glutamate is also used to exchange extracellular cysteine for GSH production. GLS is a key enzyme for glutamine metabolism, which can be inhibited by several inhibitors including 968, BPTES and CB-839, accompanying with other inhibitors of glutamine metabolism are shown in red circle. GLS, glutaminase; GDH, glutamate dehydrogenase; TA, transaminase; OAA, oxaloacetate; BCH, 2-aminobicyclo-(2,2,1)-heptane-2-carboxylic acid; GPNA, γ-l-glutamylp-nitroanilide; EGCG, epigallocatechin gallate; EAAs, essential ammonia acids; mTOR, mammalian target of rapamycin; BPTES, bis-2-(5-phenylacetamido-1,2,4-thiadiazol-2-yl)ethyl sulfide 3; 968, 5-(3-bromo-4-(dimethylamino) phenyl)-2,2-dimethyl-2,3,5,6-tetrahydrobenzo[a]phenanthridin-4(1H)-one; CB-839, N-(5-(4-(6-((2-(3-(trifluoromethoxy)phenyl)acetyl)amino)-3-pyridazinyl)butyl)-1,3,4-thiadiazol-2-yl)-2-pyridineacetamide. ┴, inhibiting effect; bold black arrow, main metabolic pathway and transportation of glutamine; black arrow, metabolic pathways of glutamine and glucose.
